AL 8810
organism not stated, Comparative Toxicogenomics Database, MeSH C121227

AL 8810 results in decreased activity of protein:
- PTGFR (PMID 22583689)
